Isopentenyl diphosphate biosynthesis via mevalonate pathway: steps and enzymes across species

Class: Isoprenoid biosynthesis. Curated in 40 organisms.

Members:
- Phosphomevalonate dehydratase small subunit (EC 4.2.1.182), 17 proteins: (R)-5-phosphomevalonate = (2E)-3-methyl-5-phosphooxypent-2-enoate + H2O
- Anhydromevalonate phosphate decarboxylase (EC 4.1.1.126), 7 proteins: (2E)-3-methyl-5-phosphooxypent-2-enoate + H(+) = isopentenyl phosphate + CO2
- Phosphomevalonate dehydratase large subunit (EC 4.2.1.182), 5 proteins: (R)-5-phosphomevalonate = (2E)-3-methyl-5-phosphooxypent-2-enoate + H2O
- Mevalonate 3,5-bisphosphate decarboxylase (EC 4.1.1.110), 3 proteins: (R)-3,5-bisphosphomevalonate + H(+) = isopentenyl phosphate + CO2 + phosphate
- Mevalonate-3-kinase (EC 2.7.1.185), 1 protein: (R)-mevalonate + ATP = (R)-3-phosphomevalonate + ADP + H(+)
- Mevalonate-3-phosphate 5-kinase (EC 2.7.1.186), 1 protein: (R)-3-phosphomevalonate + ATP = (R)-3,5-bisphosphomevalonate + ADP + H(+)
- Mevalonate 3-kinase (EC 2.7.1.185), 1 protein: (R)-mevalonate + ATP = (R)-3-phosphomevalonate + ADP + H(+)

Sub-pathway: isopentenyl diphosphate from (R)-mevalonate
Step 1 of 3:
- Mevalonate kinase (EC 2.7.1.36), 21 proteins: (R)-mevalonate + ATP = (R)-5-phosphomevalonate + ADP + H(+)
- Mevalonate kinase erg12 (EC 2.7.1.36), 1 protein: (R)-mevalonate + ATP = (R)-5-phosphomevalonate + ADP + H(+)
- Mevalonate kinase ERG12 (EC 2.7.1.36), 1 protein: (R)-mevalonate + ATP = (R)-5-phosphomevalonate + ADP + H(+)
Step 2 of 3:
- Phosphomevalonate kinase (EC 2.7.4.2), 10 proteins: (R)-5-phosphomevalonate + ATP = (R)-5-diphosphomevalonate + ADP
- Phosphomevalonate kinase erg8 (EC 2.7.4.2), 1 protein: (R)-5-phosphomevalonate + ATP = (R)-5-diphosphomevalonate + ADP
- Phosphomevalonate kinase ERG8 (EC 2.7.4.2), 1 protein: (R)-5-phosphomevalonate + ATP = (R)-5-diphosphomevalonate + ADP
- Phosphomevalonate kinase, peroxisomal (EC 2.7.4.2), 1 protein: (R)-5-phosphomevalonate + ATP = (R)-5-diphosphomevalonate + ADP
Step 3 of 3:
- Diphosphomevalonate decarboxylase (EC 4.1.1.33), 7 proteins: (R)-5-diphosphomevalonate + ATP = isopentenyl diphosphate + ADP + CO2 + phosphate
- Diphosphomevalonate decarboxylase mvd1 (EC 4.1.1.33), 1 protein: (R)-5-diphosphomevalonate + ATP = isopentenyl diphosphate + ADP + CO2 + phosphate
- Diphosphomevalonate decarboxylase ERG19 (EC 4.1.1.33), 1 protein: (R)-5-diphosphomevalonate + ATP = isopentenyl diphosphate + ADP + CO2 + phosphate
- Diphosphomevalonate decarboxylase MVD1, peroxisomal (EC 4.1.1.33), 1 protein: (R)-5-diphosphomevalonate + ATP = isopentenyl diphosphate + ADP + CO2 + phosphate
- Diphosphomevalonate decarboxylase MVD2, peroxisomal (EC 4.1.1.33), 1 protein: (R)-5-diphosphomevalonate + ATP = isopentenyl diphosphate + ADP + CO2 + phosphate
- Diphosphomevalonate decarboxylase 1 (EC 4.1.1.33), 1 protein: (R)-5-diphosphomevalonate + ATP = isopentenyl diphosphate + ADP + CO2 + phosphate
- Diphosphomevalonate decarboxylase 2 (EC 4.1.1.33), 1 protein: (R)-5-diphosphomevalonate + ATP = isopentenyl diphosphate + ADP + CO2 + phosphate
